PathWhiz transport with no transporter recorded (Bos taurus)

PE(14:1(9Z)/20:4(5Z,8Z,11Z,14Z)): Endoplasmic Reticulum Membrane => Mitochondrial membrane
PC(14:1(9Z)/20:4(5Z,8Z,11Z,14Z)): Endoplasmic Reticulum Membrane <=> Mitochondrial membrane
PE(14:1(9Z)/20:4(8Z,11Z,14Z,17Z)): Mitochondrial Inner Membrane => Mitochondrial membrane
PE(14:1(9Z)/20:4(8Z,11Z,14Z,17Z)): Endoplasmic Reticulum Membrane => Mitochondrial membrane
PC(14:1(9Z)/20:4(8Z,11Z,14Z,17Z)): Endoplasmic Reticulum Membrane <=> Mitochondrial membrane
PE(14:1(9Z)/20:5(5Z,8Z,11Z,14Z,17Z)): Mitochondrial Inner Membrane => Mitochondrial membrane
PE(14:1(9Z)/20:5(5Z,8Z,11Z,14Z,17Z)): Endoplasmic Reticulum Membrane => Mitochondrial membrane
PC(14:1(9Z)/20:5(5Z,8Z,11Z,14Z,17Z)): Endoplasmic Reticulum Membrane <=> Mitochondrial membrane
PE(14:1(9Z)/22:0): Mitochondrial Inner Membrane => Mitochondrial membrane
PE(14:1(9Z)/22:0): Endoplasmic Reticulum Membrane => Mitochondrial membrane
PC(14:1(9Z)/22:0): Endoplasmic Reticulum Membrane <=> Mitochondrial membrane
PE(14:1(9Z)/22:1(13Z)): Mitochondrial Inner Membrane => Mitochondrial membrane
PE(14:1(9Z)/22:1(13Z)): Endoplasmic Reticulum Membrane => Mitochondrial membrane
PC(14:1(9Z)/22:1(13Z)): Endoplasmic Reticulum Membrane <=> Mitochondrial membrane
PE(14:1(9Z)/22:2(13Z,16Z)): Mitochondrial Inner Membrane => Mitochondrial membrane
PE(14:1(9Z)/22:2(13Z,16Z)): Endoplasmic Reticulum Membrane => Mitochondrial membrane
PC(14:1(9Z)/22:2(13Z,16Z)): Endoplasmic Reticulum Membrane <=> Mitochondrial membrane
PE(14:1(9Z)/22:4(7Z,10Z,13Z,16Z)): Mitochondrial Inner Membrane => Mitochondrial membrane
PE(14:1(9Z)/22:4(7Z,10Z,13Z,16Z)): Endoplasmic Reticulum Membrane => Mitochondrial membrane
PC(14:1(9Z)/22:4(7Z,10Z,13Z,16Z)): Endoplasmic Reticulum Membrane <=> Mitochondrial membrane
PE(14:1(9Z)/22:5(4Z,7Z,10Z,13Z,16Z)): Mitochondrial Inner Membrane => Mitochondrial membrane
PE(14:1(9Z)/22:5(4Z,7Z,10Z,13Z,16Z)): Endoplasmic Reticulum Membrane => Mitochondrial membrane
PC(14:1(9Z)/22:5(4Z,7Z,10Z,13Z,16Z)): Endoplasmic Reticulum Membrane <=> Mitochondrial membrane
PE(14:1(9Z)/22:5(7Z,10Z,13Z,16Z,19Z)): Mitochondrial Inner Membrane => Mitochondrial membrane
PE(14:1(9Z)/22:5(7Z,10Z,13Z,16Z,19Z)): Endoplasmic Reticulum Membrane => Mitochondrial membrane
PC(14:1(9Z)/22:5(7Z,10Z,13Z,16Z,19Z)): Endoplasmic Reticulum Membrane <=> Mitochondrial membrane
PE(14:1(9Z)/22:6(4Z,7Z,10Z,13Z,16Z,19Z)): Mitochondrial Inner Membrane => Mitochondrial membrane
PE(14:1(9Z)/22:6(4Z,7Z,10Z,13Z,16Z,19Z)): Endoplasmic Reticulum Membrane => Mitochondrial membrane
PC(14:1(9Z)/22:6(4Z,7Z,10Z,13Z,16Z,19Z)): Endoplasmic Reticulum Membrane <=> Mitochondrial membrane
PE(14:1(9Z)/24:0): Mitochondrial Inner Membrane => Mitochondrial membrane
PE(14:1(9Z)/24:0): Endoplasmic Reticulum Membrane => Mitochondrial membrane
PC(14:1(9Z)/24:0): Endoplasmic Reticulum Membrane <=> Mitochondrial membrane
PE(14:1(9Z)/24:1(15Z)): Mitochondrial Inner Membrane => Mitochondrial membrane
PE(14:1(9Z)/24:1(15Z)): Endoplasmic Reticulum Membrane => Mitochondrial membrane
PC(14:1(9Z)/24:1(15Z)): Endoplasmic Reticulum Membrane <=> Mitochondrial membrane
PE(15:0/15:0): Mitochondrial Inner Membrane => Mitochondrial membrane
PE(15:0/15:0): Endoplasmic Reticulum Membrane => Mitochondrial membrane
PC(15:0/15:0): Endoplasmic Reticulum Membrane <=> Mitochondrial membrane
PE(15:0/16:0): Mitochondrial Inner Membrane => Mitochondrial membrane
PE(15:0/16:0): Endoplasmic Reticulum Membrane => Mitochondrial membrane
PC(15:0/16:0): Endoplasmic Reticulum Membrane <=> Mitochondrial membrane
PE(15:0/16:1(9Z)): Mitochondrial Inner Membrane => Mitochondrial membrane
PE(15:0/16:1(9Z)): Endoplasmic Reticulum Membrane => Mitochondrial membrane
PC(15:0/16:1(9Z)): Endoplasmic Reticulum Membrane <=> Mitochondrial membrane
PE(15:0/18:0): Mitochondrial Inner Membrane => Mitochondrial membrane
PE(15:0/18:0): Endoplasmic Reticulum Membrane => Mitochondrial membrane
PC(15:0/18:0): Endoplasmic Reticulum Membrane <=> Mitochondrial membrane
PE(15:0/18:1(11Z)): Mitochondrial Inner Membrane => Mitochondrial membrane
PE(15:0/18:1(11Z)): Endoplasmic Reticulum Membrane => Mitochondrial membrane
PC(15:0/18:1(11Z)): Endoplasmic Reticulum Membrane <=> Mitochondrial membrane
PE(15:0/18:1(9Z)): Mitochondrial Inner Membrane => Mitochondrial membrane
PE(15:0/18:1(9Z)): Endoplasmic Reticulum Membrane => Mitochondrial membrane
PC(15:0/18:1(9Z)): Endoplasmic Reticulum Membrane <=> Mitochondrial membrane
PE(15:0/18:2(9Z,12Z)): Mitochondrial Inner Membrane => Mitochondrial membrane
PE(15:0/18:2(9Z,12Z)): Endoplasmic Reticulum Membrane => Mitochondrial membrane
PC(15:0/18:2(9Z,12Z)): Endoplasmic Reticulum Membrane <=> Mitochondrial membrane
PE(15:0/18:3(6Z,9Z,12Z)): Mitochondrial Inner Membrane => Mitochondrial membrane
PE(15:0/18:3(6Z,9Z,12Z)): Endoplasmic Reticulum Membrane => Mitochondrial membrane
PC(15:0/18:3(6Z,9Z,12Z)): Endoplasmic Reticulum Membrane <=> Mitochondrial membrane
PE(15:0/18:3(9Z,12Z,15Z)): Mitochondrial Inner Membrane => Mitochondrial membrane
PE(15:0/18:3(9Z,12Z,15Z)): Endoplasmic Reticulum Membrane => Mitochondrial membrane
PC(15:0/18:3(9Z,12Z,15Z)): Endoplasmic Reticulum Membrane <=> Mitochondrial membrane
PE(15:0/18:4(6Z,9Z,12Z,15Z)): Mitochondrial Inner Membrane => Mitochondrial membrane
PE(15:0/18:4(6Z,9Z,12Z,15Z)): Endoplasmic Reticulum Membrane => Mitochondrial membrane
PC(15:0/18:4(6Z,9Z,12Z,15Z)): Endoplasmic Reticulum Membrane <=> Mitochondrial membrane
PE(15:0/20:0): Mitochondrial Inner Membrane => Mitochondrial membrane
PE(15:0/20:0): Endoplasmic Reticulum Membrane => Mitochondrial membrane
PC(15:0/20:0): Endoplasmic Reticulum Membrane <=> Mitochondrial membrane
PE(15:0/20:1(11Z)): Mitochondrial Inner Membrane => Mitochondrial membrane
PE(15:0/20:1(11Z)): Endoplasmic Reticulum Membrane => Mitochondrial membrane
PC(15:0/20:1(11Z)): Endoplasmic Reticulum Membrane <=> Mitochondrial membrane
PE(15:0/20:2(11Z,14Z)): Mitochondrial Inner Membrane => Mitochondrial membrane
PE(15:0/20:2(11Z,14Z)): Endoplasmic Reticulum Membrane => Mitochondrial membrane
PC(15:0/20:2(11Z,14Z)): Endoplasmic Reticulum Membrane <=> Mitochondrial membrane
PE(15:0/20:3(5Z,8Z,11Z)): Mitochondrial Inner Membrane => Mitochondrial membrane
PE(15:0/20:3(5Z,8Z,11Z)): Endoplasmic Reticulum Membrane => Mitochondrial membrane
PC(15:0/20:3(5Z,8Z,11Z)): Endoplasmic Reticulum Membrane <=> Mitochondrial membrane
PE(15:0/20:3(8Z,11Z,14Z)): Mitochondrial Inner Membrane => Mitochondrial membrane
PE(15:0/20:3(8Z,11Z,14Z)): Endoplasmic Reticulum Membrane => Mitochondrial membrane
PC(15:0/20:3(8Z,11Z,14Z)): Endoplasmic Reticulum Membrane <=> Mitochondrial membrane
PE(15:0/20:4(5Z,8Z,11Z,14Z)): Mitochondrial Inner Membrane => Mitochondrial membrane
PE(15:0/20:4(5Z,8Z,11Z,14Z)): Endoplasmic Reticulum Membrane => Mitochondrial membrane
PC(15:0/20:4(5Z,8Z,11Z,14Z)): Endoplasmic Reticulum Membrane <=> Mitochondrial membrane
PE(15:0/20:4(8Z,11Z,14Z,17Z)): Mitochondrial Inner Membrane => Mitochondrial membrane
PE(15:0/20:4(8Z,11Z,14Z,17Z)): Endoplasmic Reticulum Membrane => Mitochondrial membrane
PC(15:0/20:4(8Z,11Z,14Z,17Z)): Endoplasmic Reticulum Membrane <=> Mitochondrial membrane
PE(15:0/20:5(5Z,8Z,11Z,14Z,17Z)): Mitochondrial Inner Membrane => Mitochondrial membrane
PE(15:0/20:5(5Z,8Z,11Z,14Z,17Z)): Endoplasmic Reticulum Membrane => Mitochondrial membrane
PC(15:0/20:5(5Z,8Z,11Z,14Z,17Z)): Endoplasmic Reticulum Membrane <=> Mitochondrial membrane
PE(15:0/22:0): Mitochondrial Inner Membrane => Mitochondrial membrane
PE(15:0/22:0): Endoplasmic Reticulum Membrane => Mitochondrial membrane
PC(15:0/22:0): Endoplasmic Reticulum Membrane <=> Mitochondrial membrane
PE(15:0/22:1(13Z)): Mitochondrial Inner Membrane => Mitochondrial membrane
PE(15:0/22:1(13Z)): Endoplasmic Reticulum Membrane => Mitochondrial membrane
PC(15:0/22:1(13Z)): Endoplasmic Reticulum Membrane <=> Mitochondrial membrane
PE(15:0/22:2(13Z,16Z)): Mitochondrial Inner Membrane => Mitochondrial membrane
PE(15:0/22:2(13Z,16Z)): Endoplasmic Reticulum Membrane => Mitochondrial membrane
PC(15:0/22:2(13Z,16Z)): Endoplasmic Reticulum Membrane <=> Mitochondrial membrane
PE(15:0/22:4(7Z,10Z,13Z,16Z)): Mitochondrial Inner Membrane => Mitochondrial membrane
PE(15:0/22:4(7Z,10Z,13Z,16Z)): Endoplasmic Reticulum Membrane => Mitochondrial membrane
PC(15:0/22:4(7Z,10Z,13Z,16Z)): Endoplasmic Reticulum Membrane <=> Mitochondrial membrane
PE(15:0/22:5(4Z,7Z,10Z,13Z,16Z)): Mitochondrial Inner Membrane => Mitochondrial membrane
PE(15:0/22:5(4Z,7Z,10Z,13Z,16Z)): Endoplasmic Reticulum Membrane => Mitochondrial membrane
PC(15:0/22:5(4Z,7Z,10Z,13Z,16Z)): Endoplasmic Reticulum Membrane <=> Mitochondrial membrane
PE(15:0/22:5(7Z,10Z,13Z,16Z,19Z)): Mitochondrial Inner Membrane => Mitochondrial membrane
PE(15:0/22:5(7Z,10Z,13Z,16Z,19Z)): Endoplasmic Reticulum Membrane => Mitochondrial membrane
PC(15:0/22:5(7Z,10Z,13Z,16Z,19Z)): Endoplasmic Reticulum Membrane <=> Mitochondrial membrane